Caption: Basic mechanisms of cellular trafficking. The endocytic pathway (A) and the exocytic pathway (B) form the basis of vesicular and organelle trafficking. The AP1-5 subtypes of adapter proteins are involved in the different phases of these pathways. Rab5c is responsible for the early endosome, Rab7 for the late endosome and Rab11 for the recycling endosome. The coat protein COPI is involved in the pathway from the Golgi to the endoplasmic reticulum (ER), while COPII acts in the opposite direction. Membrane contact site between the mitochondria and the ER (C). Dynein and kinesins are motor proteins that act in different directions on microtubules in cytoskeleton traffic (D). The autophagy pathway by which proteins are degraded (E). ERGIC, ER-Golgi intermediate compartment (created with BioRender.com)
Paper: Cell Trafficking Disorders Play an Important Role in the Pathogenesis of Skeletal Dysplasias. Beyhan Tüysüz, et al. Turk Arch Pediatr. 2025 Nov;60(6). PMC12613505, F1
Pathway figure: Basic mechanisms of cellular trafficking
